MNXR130317: glycerol-3-phosphate dehydrogenase (NAD(+))

Reaction: NADH + 4-Hydroxy-3-oxobutylphosphonate = 3,4,-dihydroxybutylphosphonate + NAD(+)
Mass and charge balanced.
Compounds:
- NADH (MNXM10; chebi:57945), C21H27N7O14P2, charge -2, SMILES NC(=O)C1=CN([C@@H]2O[C@H](COP(=O)([O-])OP(=O)([O-])OC[C@H]3O[C@@H](N4C=NC5=C4N=CN=C5N)[C@H](O)[C@@H]3O)[C@@H](O)[C@H]2O)C=CC1
- 4-Hydroxy-3-oxobutylphosphonate (MNXM164301; sabiorkM:26261), C4H9O5P, charge 0, SMILES O=C(CO)CCP(=O)(O)O
- 3,4,-dihydroxybutylphosphonate (MNXM731198; metacycM:CPD0-2099), C4H10O5P, charge -1, SMILES O=P([O-])(O)CCC(O)CO
- NAD(+) (MNXM8; chebi:57540), C21H26N7O14P2, charge -1, SMILES NC(=O)C1=CC=C[N+]([C@@H]2O[C@H](COP(=O)([O-])OP(=O)([O-])OC[C@H]3O[C@@H](N4C=NC5=C4N=CN=C5N)[C@H](O)[C@@H]3O)[C@@H](O)[C@H]2O)=C1
EC numbers: 1.1.1.8 (glycerol-3-phosphate dehydrogenase (NAD(+)))

The same reaction in each source database:
- SABIO-RK 11218: NADH + H+ + 4-Hydroxy-3-oxobutylphosphonate = NAD+ + 3,4-Dihydroxybutylphosphonic acid
